5FMC (Friends of Methylated Chtop) complex
Homo sapiens, CORUM

The interactions between Chtop and 5FMC are most likely transient and highly dynamic. The authors showed that Pelp1 is critical for the integrity of 5FMC and that Chtop and 5FMC are recruited by Zinc finger binding protein-89 (Zbp-89), thereby regulating both (de)sumoylation of, and transactivation by Zbp-89.

Synonyms: 5FMC complex, PELP1-SENP3-WDR18-TEX10-LAS1L complex
Functions: DNA-templated transcription; protein desumoylation
Cell line: 293T cell nuclear extracts
Purification: coimmunoprecipitation; molecular sieving
Reference: PMID 22872859

Subunits (5):
- WDR18 (WD repeat domain 18): WD repeat-containing protein 18
- LAS1L (LAS1 like ribosome biogenesis factor): Ribosomal biogenesis protein LAS1L
- SENP3 (SUMO specific peptidase 3): Sentrin-specific protease 3
- PELP1 (proline, glutamate and leucine rich protein 1): Proline-, glutamic acid- and leucine-rich protein 1
- TEX10 (testis expressed 10): Testis-expressed protein 10
